N-acetylmuramate degradation in Synechococcus sp. (strain CC9605)

Class: Amino-sugar metabolism

Member: N-acetylmuramic acid 6-phosphate etherase, gene murQ (Syncc9605_1393), UniProt Q3AJT5, EC 4.2.1.126
  N-acetyl-D-muramate 6-phosphate + H2O = N-acetyl-D-glucosamine 6-phosphate + (R)-lactate [RHEA:26410]
  Evidence for the pathway: by sequence model
